Antimycin A
Mus musculus, Comparative Toxicogenomics Database, MeSH D000968

Antimycin A results in increased expression of mRNA:
- Acox2, Akr1b7, Aldh1l2, Angptl6, Atf3, Bnip3, Ca6, Cd68, Chchd10, Cox6a2, Cth, Ddit3, Entpd2, Ero1a, Gadd45a, Gch1, Gsta1, Gsta2, Htra1, Itgb7, Mmp13, Ndrg1, Nt5e, Nupr1, Ppp1r15a, Ptgs2, Rnd1, Snai2, Sqstm1, Trib3, Uts2, Wnt7a (PMID 19304788)

Antimycin A results in decreased expression of mRNA:
- Cd34, Col16a1, E2f7, Fgf1, Icam1, Lsm6, Nrp1, Ppl, Rbl1, Rrm2, Tnxb, Trip12, Tshz2, Zhx1 (PMID 19304788)
- Myod1, Myog, Tfam, Ucp2, Uqcc3 (PMID 34302933)

Antimycin A results in increased expression of protein:
- Il6, Tnf (PMID 21910134)
- Bax (PMID 24040102)
- Bglap (PMID 23624148)
- Sod2 (PMID 22718889)
- Tnfsf11 (PMID 21381053)
- Ucp2 (PMID 18082129)

Antimycin A results in decreased expression of protein:
- Foxo1, Foxo3, Foxo4 (PMID 24040102)
- Ppargc1a, Ucp2 (PMID 34302933)
- Star (PMID 16469751)
- Tnfrsf11b (PMID 21381053)

Antimycin A results in decreased activity of protein:
- Akt1 (PMID 21466842)

Antimycin A results in increased cleavage of protein:
- Casp3 (PMID 24040102)

Antimycin A results in decreased phosphorylation of protein:
- Creb1 (PMID 21538410)

Antimycin A affects the localization of protein:
- Cycs (PMID 21621525)

Antimycin A results in increased acetylation of protein:
- Trp53 (PMID 24040102)

Interactions in context:
- Luteolin inhibits the reaction [Antimycin A results in decreased activity of AKT1 protein] (PMID 21782929)
- [FOXO1 protein co-treated with FOXO4 protein co-treated with FOXO3 protein] affects the reaction [Resveratrol inhibits the reaction [Antimycin A results in increased expression of BAX protein]] (PMID 24040102)
- Resveratrol inhibits the reaction [Antimycin A results in increased expression of BAX protein] (PMID 24040102)
- sciadopitysin inhibits the reaction [Antimycin A results in increased expression of BGLAP protein] (PMID 23624148)
- NAD inhibits the reaction [Antimycin A results in increased cleavage of CASP3 protein] (PMID 24040102)
- Niacinamide promotes the reaction [Antimycin A results in increased cleavage of CASP3 protein] (PMID 24040102)
- Resveratrol inhibits the reaction [Antimycin A results in increased cleavage of CASP3 protein] (PMID 24040102)
- splitomicin promotes the reaction [Antimycin A results in increased cleavage of CASP3 protein] (PMID 24040102)
- 23-epi-26-deoxyactein inhibits the reaction [Antimycin A results in decreased phosphorylation of CREB1 protein] (PMID 22180388)
- acetovanillone inhibits the reaction [Antimycin A results in decreased phosphorylation of CREB1 protein] (PMID 21538410)
- Antimycin A inhibits the reaction [TNF protein results in increased expression of CXCL1 mRNA] (PMID 24316229)
- glabridin inhibits the reaction [Antimycin A affects the localization of CYCS protein] (PMID 21621525)
- [Antimycin A co-treated with Resveratrol] results in decreased acetylation of FOXO1 protein (PMID 24040102)
- FOXO1 mutant form affects the reaction [[Antimycin A co-treated with Resveratrol] affects the expression of SOD2 mRNA] (PMID 24040102)
- FOXO1 mutant form affects the reaction [[Antimycin A co-treated with Resveratrol] affects the expression of SOD2 protein] (PMID 24040102)
- FOXO3 mutant form affects the reaction [[Antimycin A co-treated with Resveratrol] affects the expression of SOD2 mRNA] (PMID 24040102)
- FOXO3 mutant form affects the reaction [[Antimycin A co-treated with Resveratrol] affects the expression of SOD2 protein] (PMID 24040102)
- FOXO4 mutant form affects the reaction [[Antimycin A co-treated with Resveratrol] affects the expression of SOD2 mRNA] (PMID 24040102)
- FOXO4 mutant form affects the reaction [[Antimycin A co-treated with Resveratrol] affects the expression of SOD2 protein] (PMID 24040102)
- 1,2-bis(2-aminophenoxy)ethane N,N,N',N'-tetraacetic acid acetoxymethyl ester inhibits the reaction [Antimycin A results in increased expression of and results in increased secretion of IL6 protein] (PMID 21381053)
- 23-epi-26-deoxyactein inhibits the reaction [Antimycin A results in increased expression of IL6 protein] (PMID 21910134)
- 6-hydroxy-2,5,7,8-tetramethylchroman-2-carboxylic acid inhibits the reaction [Antimycin A results in increased expression of and results in increased secretion of IL6 protein] (PMID 21381053)
- Antimycin A results in increased expression of and results in increased secretion of IL6 protein (PMID 21381053)
- Cyclosporine inhibits the reaction [Antimycin A results in increased expression of and results in increased secretion of IL6 protein] (PMID 21381053)
- Antimycin A inhibits the reaction [TNF protein results in increased phosphorylation of NFKBIA protein] (PMID 24316229)
- Antimycin A inhibits the reaction [TNF protein results in increased phosphorylation of RELA protein] (PMID 24316229)
- [Antimycin A co-treated with Resveratrol] affects the expression of SOD2 mRNA (PMID 24040102)
- [Antimycin A co-treated with Resveratrol] affects the expression of SOD2 protein (PMID 24040102)
- 1,2-bis(2-aminophenoxy)ethane N,N,N',N'-tetraacetic acid acetoxymethyl ester inhibits the reaction [Antimycin A results in increased expression of and results in increased secretion of TNF protein] (PMID 21381053)
- 23-epi-26-deoxyactein inhibits the reaction [Antimycin A results in increased expression of TNF protein] (PMID 21910134)
- 6-hydroxy-2,5,7,8-tetramethylchroman-2-carboxylic acid inhibits the reaction [Antimycin A results in increased expression of and results in increased secretion of TNF protein] (PMID 21381053)
- Antimycin A inhibits the reaction [TNF protein results in increased expression of TNFAIP3 mRNA] (PMID 24316229)
- Antimycin A results in increased expression of and results in increased secretion of TNF protein (PMID 21381053)
- Cyclosporine inhibits the reaction [Antimycin A results in increased expression of and results in increased secretion of TNF protein] (PMID 21381053)
- sciadopitysin inhibits the reaction [Antimycin A results in increased expression of TNF protein] (PMID 23624148)
- 23-epi-26-deoxyactein inhibits the reaction [Antimycin A results in increased expression of TNFSF11 protein] (PMID 21910134)
- 6-hydroxy-2,5,7,8-tetramethylchroman-2-carboxylic acid inhibits the reaction [Antimycin A results in increased expression of TNFSF11 protein] (PMID 21381053)
- 6-chloro-2,3,4,9-tetrahydro-1H-carbazole-1-carboxamide promotes the reaction [Antimycin A results in increased acetylation of TRP53 protein] (PMID 24040102)
- Resveratrol inhibits the reaction [Antimycin A results in increased acetylation of TRP53 protein] (PMID 24040102)

Effects on cell and tissue processes:
- 23-epi-26-deoxyactein inhibits the reaction [Antimycin A results in decreased activation of protein kinase B activity], in Osteoblasts, Cell Line (PMID 22180388)
- Antimycin A results in decreased activation of protein kinase B activity, in Osteoblasts, Cell Line (PMID 22180388)
- Antimycin A results in decreased activation of protein kinase B activity, in Muscle, Skeletal, Muscle Cells, Cell Line (PMID 34302933)
- [Antimycin A co-treated with Rotenone] results in decreased aerobic electron transport chain, in Adipose Tissue, White (PMID 29910772)
- [Antimycin A co-treated with Rotenone] results in decreased aerobic respiration, in Cartilage, Articular, Chondrocytes, Cells, Cultured (PMID 26108578)
- Paraquat inhibits the reaction [[Antimycin A co-treated with Rotenone] results in decreased aerobic respiration], in Cartilage, Articular, Chondrocytes, Cells, Cultured (PMID 26108578)
- Resveratrol promotes the reaction [[Rotenone co-treated with Antimycin A] results in decreased aerobic respiration], in Intestinal Mucosa, Cell Line (PMID 26187750)
- [Rotenone co-treated with Antimycin A] results in decreased aerobic respiration, in Intestinal Mucosa, Cell Line (PMID 26187750)
- SOD2 protein inhibits the reaction [[Antimycin A co-treated with Rotenone] results in decreased aerobic respiration], in Cartilage, Articular, Chondrocytes, Cells, Cultured (PMID 26108578)
- sodium boranocarbonate promotes the reaction [[Rotenone co-treated with Antimycin A] results in decreased aerobic respiration], in Intestinal Mucosa, Cell Line (PMID 26187750)
- [Antimycin A results in increased positive regulation of peptidyl-threonine phosphorylation] which results in increased AMP-activated protein kinase activity, in Muscle, Skeletal, Muscle Cells, Cell Line (PMID 34302933)
- Antimycin A results in increased apoptotic process, in Myoblasts, Cell Line (PMID 24040102)
- [FOXO1 protein co-treated with FOXO4 protein co-treated with FOXO3 protein] affects the reaction [Antimycin A results in increased apoptotic process], in Myoblasts, Cell Line (PMID 24040102)
- [FOXO1 protein co-treated with FOXO4 protein co-treated with FOXO3 protein] affects the reaction [Resveratrol inhibits the reaction [Antimycin A results in increased apoptotic process]], in Myoblasts, Cell Line (PMID 24040102)
- NAD inhibits the reaction [Antimycin A results in increased apoptotic process], in Myoblasts, Cell Line (PMID 24040102)
- Niacinamide promotes the reaction [Antimycin A results in increased apoptotic process], in Myoblasts, Cell Line (PMID 24040102)
- Resveratrol inhibits the reaction [Antimycin A results in increased apoptotic process], in Myoblasts, Cell Line (PMID 24040102)
- SIRT1 mutant form inhibits the reaction [Resveratrol inhibits the reaction [Antimycin A results in increased apoptotic process]], in Myoblasts, Cell Line (PMID 24040102)
- SIRT1 mutant form inhibits the reaction [splitomicin promotes the reaction [Antimycin A results in increased apoptotic process]], in Myoblasts, Cell Line (PMID 24040102)
- splitomicin promotes the reaction [Antimycin A results in increased apoptotic process], in Myoblasts, Cell Line (PMID 24040102)
- TRP53 mutant form inhibits the reaction [Antimycin A results in increased apoptotic process], in Myoblasts, Cell Line (PMID 24040102)
- TRP53 mutant form inhibits the reaction [splitomicin promotes the reaction [Antimycin A results in increased apoptotic process]], in Myoblasts, Cell Line (PMID 24040102)
- TRP53 mutant form promotes the reaction [Resveratrol inhibits the reaction [Antimycin A results in increased apoptotic process]], in Myoblasts, Cell Line (PMID 24040102)
- Antimycin A results in decreased ATP biosynthetic process, in NIH 3T3 Cells (PMID 19923925)
- Antimycin A affects ATP metabolic process, in Skull, Cell Line (PMID 23624148)
- sciadopitysin inhibits the reaction [Antimycin A affects ATP metabolic process], in Skull, Cell Line (PMID 23624148)
- Antimycin A promotes the reaction [cupric oxide analog results in increased cell death], in Macrophages, Cell Line (PMID 23882024)
- Antimycin A results in increased cell death, in Skull, Cell Line (PMID 23624148)
- Antimycin A results in increased cell death, in Astrocytes, Cells, Cultured (PMID 21219333)
- sciadopitysin inhibits the reaction [Antimycin A results in increased cell death], in Skull, Cell Line (PMID 23624148)
- Antimycin A results in decreased cell population proliferation, in BALB 3T3 Cells (PMID 26159257)
- Galactose promotes the reaction [[OGG1 protein affects the susceptibility to Antimycin A] which affects cellular metabolic process], in Embryo, Mammalian, Fibroblasts, Cells, Cultured (PMID 32585298)
- [OGG1 protein affects the susceptibility to Antimycin A] which affects cellular metabolic process, in Embryo, Mammalian, Fibroblasts, Cells, Cultured (PMID 32585298)
- Antimycin A affects cellular respiration, in Fibroblasts, Cell Line, Tumor, Mitochondria (PMID 23000518)
- [Antimycin A co-treated with 1-Methyl-3-isobutylxanthine co-treated with Dexamethasone co-treated with INS1 protein] results in decreased cellular respiration, in Cells, Cultured, Mitochondria (PMID 32417366)
- Antimycin A results in decreased cellular respiration, in NIH 3T3 Cells, Mitochondria (PMID 19923925)
- [Rotenone co-treated with Antimycin A] inhibits the reaction [Carbonyl Cyanide p-Trifluoromethoxyphenylhydrazone affects the reaction [Oligomycins inhibits the reaction [[Veratridine co-treated with Lactic Acid] results in increased cellular respiration]]], in Brain, Synaptosomes, Mitochondria (PMID 27545309)
- [Rotenone co-treated with Antimycin A] inhibits the reaction [Carbonyl Cyanide p-Trifluoromethoxyphenylhydrazone inhibits the reaction [Oligomycins inhibits the reaction [[Veratridine co-treated with Glucose] results in increased cellular respiration]]], in Brain, Synaptosomes, Mitochondria (PMID 27545309)
- [Rotenone co-treated with Antimycin A] inhibits the reaction [Carbonyl Cyanide p-Trifluoromethoxyphenylhydrazone inhibits the reaction [Oligomycins inhibits the reaction [[Veratridine co-treated with Pyruvic Acid] results in increased cellular respiration]]], in Brain, Synaptosomes, Mitochondria (PMID 27545309)
- [Rotenone co-treated with Antimycin A] inhibits the reaction [Carbonyl Cyanide p-Trifluoromethoxyphenylhydrazone inhibits the reaction [Oligomycins inhibits the reaction [Veratridine results in increased cellular respiration]]], in Brain, Synaptosomes, Mitochondria (PMID 27545309)
- Antimycin A results in increased cellular response to toxic substance, in Skull, Cell Line (PMID 23624148)
- sciadopitysin inhibits the reaction [Antimycin A results in increased cellular response to toxic substance], in Skull, Cell Line (PMID 23624148)
- 23-epi-26-deoxyactein inhibits the reaction [Antimycin A results in decreased mitochondrial electron transport, cytochrome c to oxygen], in Osteoblasts, Cell Line (PMID 22180388)
- acetovanillone inhibits the reaction [Antimycin A results in decreased mitochondrial electron transport, cytochrome c to oxygen], in Osteoblasts, Cell Line (PMID 21538410)
- Antimycin A results in decreased mitochondrial electron transport, cytochrome c to oxygen, in Osteoblasts, Cell Line (PMID 21538410, 22180388)
- 23-epi-26-deoxyactein inhibits the reaction [Antimycin A results in increased negative regulation of ATP biosynthetic process], in Osteoblasts, Cell Line (PMID 22180388)
- acetovanillone inhibits the reaction [Antimycin A results in increased negative regulation of ATP biosynthetic process], in Osteoblasts, Cell Line (PMID 21538410)
- Antimycin A inhibits the reaction [oligomycin A results in increased negative regulation of ATP biosynthetic process], in Myocytes, Cardiac, Cell Line (PMID 28942281)
- Antimycin A inhibits the reaction [Oxygen deficiency results in increased negative regulation of ATP biosynthetic process], in Myocytes, Cardiac, Cell Line (PMID 28942281)
- Antimycin A results in increased negative regulation of ATP biosynthetic process, in Osteoblasts, Cell Line (PMID 21538410, 22180388)
- 23-epi-26-deoxyactein inhibits the reaction [Antimycin A results in increased negative regulation of cell population proliferation], in Osteoblasts, Cell Line (PMID 22180388)
- 6-hydroxy-2,5,7,8-tetramethylchroman-2-carboxylic acid inhibits the reaction [Antimycin A results in increased negative regulation of cell population proliferation], in Osteoblasts, Cell Line (PMID 21381053)
- acetovanillone inhibits the reaction [Antimycin A results in increased negative regulation of cell population proliferation], in Osteoblasts, Cell Line (PMID 21538410)
- Antimycin A results in increased negative regulation of cell population proliferation, in Osteoblasts, Cell Line (PMID 21381053, 21538410, 22180388)
- Cyclosporine inhibits the reaction [Antimycin A results in increased negative regulation of cell population proliferation], in Osteoblasts, Cell Line (PMID 21381053)
- Antimycin A affects negative regulation of CREB transcription factor activity, in Skull, Cell Line (PMID 23624148)
- sciadopitysin inhibits the reaction [Antimycin A affects negative regulation of CREB transcription factor activity], in Skull, Cell Line (PMID 23624148)
- Antimycin A results in increased negative regulation of glucose import, in Muscle, Skeletal, Muscle Cells, Cell Line (PMID 34302933)
- Antimycin A results in increased negative regulation of mitochondrial ATP synthesis coupled electron transport, in Muscle, Skeletal, Muscle Cells, Cell Line (PMID 34302933)
- [Rotenone co-treated with Antimycin A] results in increased negative regulation of mitochondrial ATP synthesis coupled electron transport, in Muscle, Skeletal, Muscle Cells, Cell Line (PMID 34302933)
- Antimycin A affects negative regulation of mitochondrial membrane potential, in Skull, Cell Line (PMID 23624148)
- sciadopitysin inhibits the reaction [Antimycin A affects negative regulation of mitochondrial membrane potential], in Skull, Cell Line (PMID 23624148)
- 23-epi-26-deoxyactein inhibits the reaction [[Antimycin A results in decreased thioredoxin-disulfide reductase activity] which results in increased negative regulation of oxidoreductase activity], in Osteoblasts, Cell Line (PMID 22180388)
- acetovanillone inhibits the reaction [[Antimycin A results in decreased thioredoxin-disulfide reductase activity] which results in increased negative regulation of oxidoreductase activity], in Osteoblasts, Cell Line (PMID 21538410)
- [Antimycin A results in decreased thioredoxin-disulfide reductase activity] which results in increased negative regulation of oxidoreductase activity, in Osteoblasts, Cell Line (PMID 21538410, 22180388)
- 23-epi-26-deoxyactein inhibits the reaction [Antimycin A results in increased negative regulation of phosphatidylinositol 3-kinase activity], in Osteoblasts, Cell Line (PMID 22180388)
- acetovanillone inhibits the reaction [Antimycin A results in increased negative regulation of phosphatidylinositol 3-kinase activity], in Osteoblasts, Cell Line (PMID 21538410)
- Antimycin A results in increased negative regulation of phosphatidylinositol 3-kinase activity, in Osteoblasts, Cell Line (PMID 21538410, 22180388)
- Antimycin A affects negative regulation of protein phosphorylation, in Skull, Cell Line (PMID 23624148)
- sciadopitysin inhibits the reaction [Antimycin A affects negative regulation of protein phosphorylation], in Skull, Cell Line (PMID 23624148)
- 23-epi-26-deoxyactein inhibits the reaction [Antimycin A results in increased positive regulation of cardiolipin metabolic process], in Osteoblasts, Cell Line (PMID 22180388)
- 23-epi-26-deoxyactein inhibits the reaction [[Antimycin A results in increased positive regulation of cardiolipin metabolic process] which results in increased oxidation of Cardiolipins], in Osteoblasts, Cell Line (PMID 22180388)
- acetovanillone inhibits the reaction [Antimycin A results in increased positive regulation of cardiolipin metabolic process], in Osteoblasts, Cell Line (PMID 21538410)
- acetovanillone inhibits the reaction [[Antimycin A results in increased positive regulation of cardiolipin metabolic process] which results in increased oxidation of Cardiolipins], in Osteoblasts, Cell Line (PMID 21538410)
- Antimycin A results in increased positive regulation of cardiolipin metabolic process, in Osteoblasts, Cell Line (PMID 21538410, 22180388)
- [Antimycin A results in increased positive regulation of cardiolipin metabolic process] which results in increased oxidation of Cardiolipins, in Osteoblasts, Cell Line (PMID 21538410, 22180388)
- 23-epi-26-deoxyactein inhibits the reaction [Antimycin A results in increased positive regulation of cell death], in Osteoblasts, Cell Line (PMID 22180388)
- Antimycin A results in increased positive regulation of cell death, in Intestinal Mucosa, Cell Line (PMID 26187750)
- Antimycin A results in increased positive regulation of cell death, in Osteoblasts, Cell Line (PMID 22180388)
- 23-epi-26-deoxyactein inhibits the reaction [Antimycin A results in increased positive regulation of cytosolic calcium ion concentration], in Osteoblasts, Cell Line (PMID 22180388)
- 6-hydroxy-2,5,7,8-tetramethylchroman-2-carboxylic acid inhibits the reaction [Antimycin A results in increased positive regulation of cytosolic calcium ion concentration], in Osteoblasts, Cell Line (PMID 21381053)
- acetovanillone inhibits the reaction [Antimycin A results in increased positive regulation of cytosolic calcium ion concentration], in Osteoblasts, Cell Line (PMID 21538410)
- Antimycin A results in increased positive regulation of cytosolic calcium ion concentration, in Osteoblasts, Cell Line (PMID 21381053, 21538410, 22180388)
- Cyclosporine inhibits the reaction [Antimycin A results in increased positive regulation of cytosolic calcium ion concentration], in Osteoblasts, Cell Line (PMID 21381053)
- Antimycin A results in increased positive regulation of glycolytic process, in Muscle, Skeletal, Muscle Cells, Cell Line (PMID 34302933)
- Antimycin A inhibits the reaction [Succinic Acid results in increased positive regulation of mitochondrial ATP synthesis coupled electron transport], in Brain, Mitochondria (PMID 34089800)
- Antimycin A inhibits the reaction [[Succinic Acid results in increased positive regulation of mitochondrial ATP synthesis coupled electron transport] which results in increased positive regulation of mitochondrial membrane potential], in Brain, Mitochondria (PMID 34089800)
- 23-epi-26-deoxyactein inhibits the reaction [Antimycin A results in decreased positive regulation of mitochondrial membrane potential], in Osteoblasts, Cell Line (PMID 22180388)
- acetovanillone inhibits the reaction [Antimycin A results in decreased positive regulation of mitochondrial membrane potential], in Osteoblasts, Cell Line (PMID 21538410)
- Antimycin A results in decreased positive regulation of mitochondrial membrane potential, in Osteoblasts, Cell Line (PMID 21538410, 22180388)
- Antimycin A results in decreased positive regulation of mitochondrial membrane potential, in Myocytes, Cardiac, Cell Line (PMID 28942281)
- Antimycin A results in increased positive regulation of peptidyl-threonine phosphorylation, in Muscle, Skeletal, Muscle Cells, Cell Line (PMID 34302933)
- 23-epi-26-deoxyactein inhibits the reaction [Antimycin A results in increased positive regulation of reactive oxygen species biosynthetic process], in Osteoblasts, Cell Line (PMID 21910134)
- Antimycin A inhibits the reaction [Lipopolysaccharides results in increased positive regulation of reactive oxygen species biosynthetic process], in RAW 264.7 Cells (PMID 29906494)
- Antimycin A results in increased positive regulation of reactive oxygen species biosynthetic process, in Osteoblasts, Cell Line (PMID 21381053, 21910134)
- Antimycin A results in increased positive regulation of reactive oxygen species biosynthetic process, in Muscle, Skeletal, Muscle Cells, Cell Line (PMID 34302933)
- Antimycin A affects positive regulation of reactive oxygen species metabolic process, in Skull, Cell Line (PMID 23624148)
- sciadopitysin inhibits the reaction [Antimycin A affects positive regulation of reactive oxygen species metabolic process], in Skull, Cell Line (PMID 23624148)
- 23-epi-26-deoxyactein inhibits the reaction [Antimycin A results in increased positive regulation of superoxide anion generation], in Osteoblasts, Cell Line (PMID 21910134)
- Antimycin A results in increased positive regulation of superoxide anion generation, in Intestinal Mucosa, Cell Line, Mitochondria (PMID 26187750)
- Antimycin A results in increased positive regulation of superoxide anion generation, in Osteoblasts, Cell Line (PMID 21910134)
- Resveratrol inhibits the reaction [Antimycin A results in increased positive regulation of superoxide anion generation], in Intestinal Mucosa, Cell Line, Mitochondria (PMID 26187750)
- sodium boranocarbonate inhibits the reaction [Antimycin A results in increased positive regulation of superoxide anion generation], in Intestinal Mucosa, Cell Line, Mitochondria (PMID 26187750)
- Antimycin A inhibits the reaction [TNF protein results in increased reactive oxygen species biosynthetic process], in Hepatocytes, Cells, Cultured (PMID 24316229)
- Antimycin A results in increased reactive oxygen species metabolic process, in Myoblasts, Cell Line (PMID 24040102)
- NAD inhibits the reaction [Antimycin A results in increased reactive oxygen species metabolic process], in Myoblasts, Cell Line (PMID 24040102)
- Niacinamide promotes the reaction [Antimycin A results in increased reactive oxygen species metabolic process], in Myoblasts, Cell Line (PMID 24040102)
- Resveratrol inhibits the reaction [Antimycin A results in increased reactive oxygen species metabolic process], in Myoblasts, Cell Line (PMID 24040102)
- SIRT1 mutant form inhibits the reaction [Resveratrol inhibits the reaction [Antimycin A results in increased reactive oxygen species metabolic process]], in Myoblasts, Cell Line (PMID 24040102)
- splitomicin promotes the reaction [Antimycin A results in increased reactive oxygen species metabolic process], in Myoblasts, Cell Line (PMID 24040102)
- Antimycin A affects response to oxidative stress, in Skull, Cell Line (PMID 23624148)
- sciadopitysin inhibits the reaction [Antimycin A affects response to oxidative stress], in Skull, Cell Line (PMID 23624148)
- 23-epi-26-deoxyactein inhibits the reaction [Antimycin A results in decreased thioredoxin-disulfide reductase activity], in Osteoblasts, Cell Line (PMID 22180388)
- acetovanillone inhibits the reaction [Antimycin A results in decreased thioredoxin-disulfide reductase activity], in Osteoblasts, Cell Line (PMID 21538410)
- Antimycin A results in decreased thioredoxin-disulfide reductase activity, in Osteoblasts, Cell Line (PMID 21538410, 22180388)
- 23-epi-26-deoxyactein inhibits the reaction [Antimycin A results in increased tyrosine metabolic process], in Osteoblasts, Cell Line (PMID 22180388)
- 23-epi-26-deoxyactein inhibits the reaction [[Antimycin A results in increased tyrosine metabolic process] which results in increased abundance of Nitro Compounds], in Osteoblasts, Cell Line (PMID 22180388)
- acetovanillone inhibits the reaction [Antimycin A results in increased tyrosine metabolic process], in Osteoblasts, Cell Line (PMID 21538410)
- acetovanillone inhibits the reaction [[Antimycin A results in increased tyrosine metabolic process] which results in increased abundance of Nitro Compounds], in Osteoblasts, Cell Line (PMID 21538410)
- Antimycin A results in increased tyrosine metabolic process, in Osteoblasts, Cell Line (PMID 21538410, 22180388)
- [Antimycin A results in increased tyrosine metabolic process] which results in increased abundance of Nitro Compounds, in Osteoblasts, Cell Line (PMID 21538410, 22180388)
- Antimycin A inhibits the reaction [TNF protein results in increased wound healing, spreading of cells], in Hepatocytes, Cell Line, Tumor (PMID 24316229)
